Curated chemical-gene interactions, Comparative Toxicogenomics Database
Organism: Homo sapiens

Interactions in context:
- [nickel sulfate co-treated with the compound] results in increased secretion of CXCL8 protein (PMID 23526216)

Compound: TR4161 (MeSH C025394)
